Enzyme: 4-methylaminobutanoate oxidase (methylamine-forming)
EC 1.5.3.21
Class: Oxidoreductases > Acting on the CH-NH group of donors > With oxygen as acceptor
Systematic name: 4-methylaminobutanoate methylamidohydrolase
Also called: mao (gene name, ambiguous)

Reaction
4-methylaminobutanoate + O2 + H2O = succinate semialdehyde + methylamine + H2O2

Reactions in KEGG
4-Methylaminobutyrate + Oxygen + H2O <=> Succinate semialdehyde + Methylamine + Hydrogen peroxide (R10101)

Substrates
4-methylaminobutanoate; O2; H2O

Products
succinate semialdehyde; methylamine; H2O2

Pathways
Nicotinate and nicotinamide metabolism (map00760)
Metabolic pathways (map01100)
Microbial metabolism in diverse environments (map01120)

Comment
The enzyme participates in the nicotine degradation pathway of the soil bacterium Arthrobacter nicotinovorans. Has a very weak monoamine oxidase (EC 1.4.3.4) activity with 4-aminobutanoate [1].

Orthologs
4-methylaminobutanoate oxidase (methylamine-forming) (mao, K20155)

History
EC 1.5.3.21 created 2012

References
Chiribau CB et al. A novel gamma-N-methylaminobutyrate demethylating oxidase involved in catabolism of the tobacco alkaloid nicotine by Arthrobacter nicotinovorans pAO1. Eur J Biochem 271:4677-84 (2004) PMID:15606755
Chiribau CB et al. Final steps in the catabolism of nicotine. FEBS J 273:1528-36 (2006) PMID:16689938
